Relations of Homo sapiens RHPN2 in Comparative Toxicogenomics Database, through Pathway Commons
This database curates links between chemicals and genes. Its gene-to-gene pairs are inferred by rule, often only because both genes are linked to the same chemical, so the cited papers may not show a direct effect.

RHPN2 has its expression controlled by NOG [PMID 27188386]; PPARA [PMID 19710929]; TGFB1 [PMID 30165855].
RHPN2 is affected by 17beta-estradiol [PMID 30165855]; Arsenic [PMID 32525701]; N(alpha)-methyl-L-tryptophan [PMID 31054353]; N-methyl-4-phenylpyridinium [PMID 24810058]; Zinc deficiency [PMID 18593933]; aflatoxin B1 [PMID 30157460]; all-trans-retinoic acid [PMID 33167477]; benzo[a]pyrene diol epoxide I [PMID 19150397, 20382639]; caffeine [PMID 35688186]; calcitriol [PMID 16002434, 26485663]; cyclosporin A [PMID 20106945, 25562108]; cytarabine [PMID 21198554]; dorsomorphin [PMID 27188386]; doxorubicin [PMID 29803840]; entinostat [PMID 26272509, 27188386]; lead(0) [PMID 28903495]; leflunomide [PMID 28988120]; methylmercury chloride [PMID 23179753]; nickel atom [PMID 24768652, 25583101]; nickel sulfate [PMID 16780908]; pirinixic acid [PMID 19710929]; sodium arsenite [PMID 25879800, 37682722]; temozolomide [PMID 31758290]; triclosan [PMID 30510588]; urethane [PMID 28818685].
RHPN2 is affected by valproic acid [PMID 17292431, 17963808, 23179753, 25192806, 25979313, 27188386 and 1 more].